EC 5.1.3.38: D-erythrulose 1-phosphate 3-epimerase (BRENDA)
Reaction: D-erythrulose 1-phosphate = L-erythrulose 1-phosphate
Class: Isomerases > Racemases and epimerases > Acting on carbohydrates and derivatives
Synonyms: eryC
MetaCyc pathways: erythritol degradation I

Protein in Brucella abortus: studied in [Barbier 2014]
Natural substrates and products in Brucella abortus: D-erythrulose 1-phosphate -> L-erythrulose 1-phosphate (the enzyme participates in erythritol catabolism. Erythritol is an important nutrient for Brucella, a worldwide pathogen that finds this four-carbon polyol in genital tissues) [Barbier 2014]
Substrates and products in Brucella abortus: D-erythrulose 1-phosphate -> L-erythrulose 1-phosphate [Barbier 2014]
Metals and ions in Brucella abortus: metal-dependent enzyme [Barbier 2014]
Function in Brucella abortus: metabolism (the enzyme participates in erythritol catabolism. Erythritol is an important nutrient for Brucella, a worldwide pathogen that finds this four-carbon polyol in genital tissues) [Barbier 2014]
pH optimum in Brucella abortus: 8 (assay at) [Barbier 2014]
Temperature optimum in Brucella abortus: 30 °C (assay at) [Barbier 2014]
Cloning in Brucella abortus: eryC is inserted into a pET15b vector, which allows expression of N-terminal His-tagged proteins in Escherichia coli Bl21pLysS [Barbier 2014]
Names used in Brucella abortus: eryC [Barbier 2014]

Protein in Brucella abortus 2308: studied in [Barbier 2014]
Natural substrates and products in Brucella abortus 2308: D-erythrulose 1-phosphate -> L-erythrulose 1-phosphate (the enzyme participates in erythritol catabolism. Erythritol is an important nutrient for Brucella, a worldwide pathogen that finds this four-carbon polyol in genital tissues) [Barbier 2014]
Substrates and products in Brucella abortus 2308: D-erythrulose 1-phosphate -> L-erythrulose 1-phosphate [Barbier 2014]

Protein in Brucella melitensis: studied in [Zhang 2016]
Function in Brucella melitensis: physiological function (the ery operon expression is higher in Brucella melitensis infected embryonic trophoblast cells (HPT8 cells) compared with the medium. The relative expression of eryA, eryB and eryC peaks at 2 h post?infection in HPT8 cells, and eryD expression peaks at 3 h post infection. The expression of eryA, eryB and eryC may be inhibited by increased eryD expression. The expression of the ery operon is stable in the presence of erythritol in cells) [Zhang 2016]
Names used in Brucella melitensis: eryC [Zhang 2016]

Protein in Brucella suis: studied in [Burkhardt 2005]
Function in Brucella suis: physiological function (allelic exchange mutants in eryC of Brucella suis are erythritol sensitive in vitro with a minimal inhibitory concentration of 1 to 5 mM of erythritol. Their multiplication in macrophage-like cells is 50- to 90fold reduced, but complementation of the mutant restores wild-type levels of intracellular multiplication and the capacity to use erythritol as a sole carbon source. In vivo, the eryC mutant colonize the spleens of infected BALB/c mice to a significantly lower extent than the wild-type. eryC mutants that are in addition spontaneously erythritol tolerant nevertheless exhibit wild-type-like intramacrophagic and intramurine replication) [Burkhardt 2005]
Names used in Brucella suis: eryC [Burkhardt 2005]

Protein in Brucella suis ATCC 23444: studied in [Burkhardt 2005]

References:
[Barbier 2014] Barbier, T.; Collard, F.; Zuniga-Ripa, A.; Moriyon, I.; Godard, T.; Becker, J.; Wittmann, C.; Van Schaftingen, E.; Letesson, J.J. Erythritol feeds the pentose phosphate pathway via three new isomerases leading to D-erythrose-4-phosphate in Brucella (2014), Proc. Natl. Acad. Sci. USA, 111, 17815-17820.
[Zhang 2016] Zhang, H.; Dou, X.; Li, Z.; Zhang, Y.; Zhang, J.; Guo, F.; Wang, Y.; Wang, Z.; Li, T.; Gu, X.; Chen, C. Expression and regulation of the ery operon of Brucella melitensis in human trophoblast cells (2016), Exp. Ther. Med., 12, 2723-2728.
[Burkhardt 2005] Burkhardt, S.; Jimenez de Baguees, M.P.; Liautard, J.P.; Koehler, S. Analysis of the behavior of eryC mutants of Brucella suis attenuated in macrophages (2005), Infect. Immun., 73, 6782-6790.